Signaling without Wnt (Canonical) ( C. elegans endoderm induction Wnt signaling pathway Diagram )

Organism: Caenorhabditis elegans
Source: INOH (Pathway Commons 12) MI0033019

PMID: 15473860

Contains the pathways:
- Beta catenin degradation signaling (Canonical) ( C. elegans endoderm induction Wnt signaling pathway Diagram )

Steps in order:

Reaction 1: Binding
Inputs: Groucho + TCF
Outputs: Groucho:TCF
Compartment: nucleus
Where:
  Groucho: family of Homo sapiens TLE4, TLE3, TLE2, TLE1; Caenorhabditis elegans unc-37; Xenopus laevis tle4.S
  TCF: family of Homo sapiens TCF7, LEF1, TCF7L2, TCF7L1; Caenorhabditis elegans pop-1; Drosophila melanogaster pan; Xenopus laevis tcf7l1.L
  Groucho:TCF = complex of Groucho, TCF
PMID: 9783586, 15473860
Next: step 2

Reaction 2: Binding
Inputs: Wnt target gene {form 1} + Groucho:TCF
Outputs: Groucho:TCF and DNA
Compartment: nucleus
Where:
  Wnt target gene {form 1} = complex of regulatory region of Wnt target gene (IGS_0000036), coding region of Wnt target gene (IMR_0100839)
  Groucho:TCF and DNA = complex of Wnt target gene {form 1}, Groucho:TCF
PMID: 15473860

Genes (sub-pathways included) (4): apr-1, pop-1, unc-37, wrm-1
Xenopus laevis genes: apc.L, axin1.L, ctnnb1.L, tcf7l1.L, tle4.S
Homo sapiens genes: APC, AXIN1, AXIN2, BTRC, CTNNB1, CUL1, GSK3B, IGS_0000036, IMR_0100839, LEF1, SKP1, TCF7, TCF7L1, TCF7L2, TLE1, TLE2, TLE3, TLE4
Drosophila melanogaster genes: Apc, Axn, Cul1, Roc1a, SkpA, arm, pan, slmb